DNA damage response proteins in canine cancer as potential research targets in comparative oncology
DNA damage response proteins in canine cancer as potential research targets in comparative oncology. Beatriz Hernández‐Suárez, et al. Vet Comp Oncol. 2022 Jun;20(2):347-361. PMC9304296, F2

The role of BRCA1/2 in DNA repair via homologous recombination. After a DNA lesion occurs, sensor proteins attract 53BP1 to start the NHEJ. However, when BRCA1 is recruited to the DNA lesion sites, it inhibits 53BP1‐TopBP1 interactions and promotes HR pathway instead. BCRA1 helps in the recruitment of Rad51. Then Rad51 forms a complex with PALB2 and BRCA2, and the complex is relocated from the cytoplasm to the nucleus. There, Rad51 binds DNA lesion site by interacting with RPA and replacing it. Finally, Rad51 forms nucleoprotein filaments on ssDNA that create a more stable platform for the repair machinery

Possible Homo sapiens genes, matched automatically to the figure's text: BRCA1, PALB2, BRCA2, RAD51, ATR, TOPBP1
